Receptor: PLAUR
Organism: Homo sapiens
Protein name: Urokinase plasminogen activator surface receptor

Ligands in cell-cell communication lists:
- PLAU (Urokinase-type plasminogen activator): listed by Baccin 2019 (via LIANA), CellChatDB v2, CellPhoneDB v5, CellTalkDB, Cellinker (via LIANA), ConnectomeDB2025, EMBRACE (via LIANA), HPMR (via LIANA), ICELLNET (via LIANA), ICELLNET v2, Kirouac 2010 (via LIANA), LIANA consensus, LRdb, NicheNet v1, NicheNet v2, OmniPath ligrecextra, Qiao 2014, Ramilowski 2015, Raredon 2019, connectomeDB2020, iTALK; PLAU signalling; secreted signaling; Signaling by Plasminogen Activator; ligand-receptor; secreted ligand; literature supported; stimulation; Vasoactive; PMID 11501527, 16456079, 3031025, 3023326, 24465541, 16879932, 16189514, 24457100, 33961781, 18376415, 19017363, 22285761, 16979660
- VTN (Vitronectin): listed by Baccin 2019 (via LIANA), CellChatDB v2, CellTalkDB, Cellinker (via LIANA), ConnectomeDB2025, EMBRACE (via LIANA), LIANA consensus, LRdb, NicheNet v1, NicheNet v2, OmniPath ligrecextra, Ramilowski 2015, connectomeDB2020, iTALK; VTN signalling; ecm-receptor; secreted ligand; literature supported; predicted; PMID 29222114, 8830783, 24465541, 16189514, 18376415
- KNG1 (Kininogen-1): listed by Baccin 2019 (via LIANA), CellTalkDB, Cellinker (via LIANA), ConnectomeDB2025, LIANA consensus, LRdb, NicheNet v1, NicheNet v2, OmniPath ligrecextra, Ramilowski 2015, connectomeDB2020, iTALK; secreted ligand; literature supported; predicted; PMID 14764580
- MMP12 (Macrophage metalloelastase): listed by Baccin 2019 (via LIANA), CellTalkDB, Cellinker (via LIANA), ConnectomeDB2025, EMBRACE (via LIANA), LIANA consensus, LRdb, NicheNet v2, OmniPath ligrecextra, Ramilowski 2015, connectomeDB2020, iTALK; secreted ligand; literature supported; stimulation; PMID 12195704
- FN1 (Fibronectin): listed by CellTalkDB, Cellinker (via LIANA), EMBRACE (via LIANA), LIANA consensus, LRdb, NicheNet v2, OmniPath ligrecextra, Ramilowski 2015, connectomeDB2020, iTALK; secreted ligand; literature supported; PMID 2413022
- SERPINE1 (Plasminogen activator inhibitor 1): listed by CellTalkDB, ConnectomeDB2025, EMBRACE (via LIANA), LIANA consensus, LRdb, NicheNet v1, NicheNet v2, OmniPath ligrecextra, Ramilowski 2015, iTALK; inferred from the human pair; putative; predicted; PMID 10896774, 35596683
- LRP1B (Low-density lipoprotein receptor-related protein 1B): listed by Baccin 2019 (via LIANA), Cellinker (via LIANA), EMBRACE (via LIANA), LIANA consensus, LRdb, NicheNet v2, OmniPath ligrecextra, Ramilowski 2015, iTALK; literature supported; PMID 11384978, 12194987
- PLG (Plasminogen): listed by CellTalkDB, EMBRACE (via LIANA), LIANA consensus, LRdb, NicheNet v1, OmniPath ligrecextra, Ramilowski 2015, iTALK; putative; predicted; inhibition; PMID 10092105
- FGA (Fibrinogen alpha chain): listed by CellTalkDB, LIANA consensus, LRdb, OmniPath ligrecextra, Ramilowski 2015, iTALK; putative; PMID 32196115
- BMP8B (Bone morphogenetic protein 8B): listed by CellPhoneDB (via LIANA), CellTalkDB, LIANA consensus, NicheNet v2; PMID 32103204
- ITGAM (Integrin alpha-M): listed by NicheNet v1; predicted
- ITGB1 (Integrin beta-1): listed by NicheNet v1; predicted
- ITGB2 (Integrin beta-2): listed by NicheNet v1; predicted
- LAMB2 (Laminin subunit beta-2): listed by NicheNet v1; predicted
- PLGRKT (Plasminogen receptor (KT)): listed by Cellinker (via LIANA)
- SRPX2 (Sushi repeat-containing protein SRPX2): listed by ConnectomeDB2025; inferred from the human pair; PMID 19667118
- plasminogen activator, urokinase (PLAU): listed by Kirouac 2010